50S ribosomal protein L13 (rplM, b3231, UniProt P0AA10)

Organism: Escherichia coli K-12 MG1655
General function: translation
Specific function: This protein is one of the early assembly proteins of the 50S ribosomal subunit, although it is not seen to bind rRNA by itself. It is important during the early stages of 50S assembly.

Gene Ontology:
Function: cytosolic large ribosomal subunit; structural constituent of ribosome; translation; zinc ion binding